# (Gal)4 (GlcNAc)4 (Man)3
KEGG glycan G12752

[Properties]
- Mass: 1965.8
- Composition: (Gal)4 (GlcNAc)4 (Man)3

[Cross-references]
- GlyTouCan: G51212OK
- JCGGDB: JCGG-STR016098

[References]
- Plancke Y et al. Isolation and structures of glycoprotein-derived free oligosaccharides from the unfertilized eggs of Scyliorhinus caniculus. Characterization of the sequences galactose(alpha 1-4)galactose(beta 1-3)-N-acetylglucosamine and N-acetylneuraminic acid(alpha 2-6)galactose(beta 1-3)-N-acetylglucosamine. Eur J Biochem 235:199-206 (1996) PMID:8631330
